Organism: Arabidopsis thaliana
Source: PlantGSEA

Genes (125):
- AT2G44380 (Cysteine/Histidine-rich C1 domain family protein)
- emb1796 (Pentatricopeptide repeat (PPR) superfamily protein)
- AT5G38550 (Mannose-binding lectin superfamily protein)
- AT1G19530 (DNA polymerase epsilon catalytic subunit A)
- MES8 (methyl esterase 8)
- AT3G54040 (PAR1 protein)
- FLA9 (FASCICLIN-like arabinoogalactan 9)
- LSH6 (LIGHT-DEPENDENT SHORT HYPOCOTYLS-like protein (DUF640))
- AT4G34770 (SAUR-like auxin-responsive protein family)
- AT5G19890 (Peroxidase superfamily protein)
- AT5G08350 (GRAM domain-containing protein / ABA-responsive protein-like protein)
- CRK30 (cysteine-rich RLK (RECEPTOR-like protein kinase) 30)
- AT5G20400 (2-oxoglutarate (2OG) and Fe(II)-dependent oxygenase superfamily protein)
- AT5G14120 (Major facilitator superfamily protein)
- SBT4.12 (subtilase 4.12)
- AT4G18340 (Glycosyl hydrolase superfamily protein)
- LAC8 (laccase 8)
- AT5G01050 (Laccase/Diphenol oxidase family protein)
- AT5G23340 (RNI-like superfamily protein)
- BXL2 (beta-xylosidase 2)
- GAT1_2.1 (Class I glutamine amidotransferase-like superfamily protein)
- AT1G05250 (Peroxidase superfamily protein)
- UGT72E1 (UDP-glucosyl transferase 72E1)
- AT3G10530 (Transducin/WD40 repeat-like superfamily protein)
- CRK29 (cysteine-rich RLK (RECEPTOR-like protein kinase) 29)
- AT4G11290 (Peroxidase superfamily protein)
- AT5G40450 (A-kinase anchor-like protein)
- AT3G14840 (Leucine-rich repeat transmembrane protein kinase)
- RAV2 (uncharacterized protein)
- BZO2H3 (bZIP transcription factor family protein)
- AT2G37130 (Peroxidase superfamily protein)
- ERD6 (Major facilitator superfamily protein)
- SBP3 (selenium-binding protein 3)
- AT1G24530 (Transducin/WD40 repeat-like superfamily protein)
- AT1G06720 (P-loop containing nucleoside triphosphate hydrolases superfamily protein)
- FIB2 (fibrillarin 2)
- MDHAR (monodehydroascorbate reductase)
- AT5G23350 (GRAM domain protein/ABA-responsive-like protein)
- AT5G61590 (Integrase-type DNA-binding superfamily protein)
- AT2G30600 (BTB/POZ domain-containing protein)
- Prx37 (Peroxidase superfamily protein)
- AT5G46780 (VQ motif-containing protein)
- GulLO5 (D-arabinono-1,4-lactone oxidase family protein)
- PAP29 (purple acid phosphatase 29)
- HB2 (hemoglobin 2)
- AT4G30170 (Peroxidase family protein)
- AT1G53430 (Leucine-rich repeat transmembrane protein kinase)
- IGMT3 (O-methyltransferase family protein)
- AT4G27300 (S-locus lectin protein kinase family protein)
- AT1G05240 (Peroxidase superfamily protein)
- AT1G09460 (Carbohydrate-binding X8 domain superfamily protein)
- EXPA1 (expansin A1)
- AT5G14130 (Peroxidase superfamily protein)
- FLA13 (FASCICLIN-like arabinogalactan protein 13 precursor)
- AT2G01900 (DNAse I-like superfamily protein)
- AT1G52190 (Major facilitator superfamily protein)
- AT4G23540 (ARM repeat superfamily protein)
- AT4G15390 (HXXXD-type acyl-transferase family protein)
- GASA6 (Gibberellin-regulated family protein)
- AT5G38930 (RmlC-like cupins superfamily protein)
- LNG1 (longifolia1)
- AT1G80280 (alpha/beta-Hydrolases superfamily protein)
- AT1G54890 (Late embryogenesis abundant (LEA) protein-like protein)
- SKOR (STELAR K+ outward rectifier)
- GLYI4 (Lactoylglutathione lyase / glyoxalase I family protein)
- RLP12 (receptor like protein 12)
- CYP71B7 (cytochrome P450, family 71 subfamily B, polypeptide 7)
- AT4G26010 (Peroxidase superfamily protein)
- AT1G11670 (MATE efflux family protein)
- IGMT2 (O-methyltransferase family protein)
- MEE47 (hypothetical protein (DUF688))
- CALS1 (callose synthase 1)
- SWA1 (transducin family protein / WD-40 repeat family protein)
- CIL (CCT motif family protein)
- ACR3 (ACT domain repeat 3)
- AT4G24780 (Pectin lyase-like superfamily protein)
- SCA3 (DNA/RNA polymerases superfamily protein)
- AT2G44370 (Cysteine/Histidine-rich C1 domain family protein)
- AT5G66770 (GRAS family transcription factor)
- AT1G53440 (Leucine-rich repeat transmembrane protein kinase)
- AT1G52200 (PLAC8 family protein)
- AT4G21870 (HSP20-like chaperones superfamily protein)
- AT3G11964 (RIBOSOMAL RNA PROCESSING 5)
- AT1G12020 (uncharacterized protein)
- AT1G51850 (Leucine-rich repeat protein kinase family protein)
- AT1G78460 (SOUL heme-binding family protein)
- AT3G06070 (uncharacterized protein)
- EDA25 (CCAAT-binding factor)
- AT5G38940 (RmlC-like cupins superfamily protein)
- PSK4 (phytosulfokine 4 precursor)
- AT5G07580 (ethylene-responsive transcription factor)
- AT5G14730 (uncharacterized protein)
- HSFA7A (heat shock transcription factor A7A)
- PYR1 (Polyketide cyclase/dehydrase and lipid transport superfamily protein)
- CYP90D1 (cytochrome P450, family 90, subfamily D, polypeptide 1)
- AT3G01260 (Galactose mutarotase-like superfamily protein)
- AT1G22570 (Major facilitator superfamily protein)
- AT3G45160 (Putative membrane lipoprotein)
- AT4G15680 (Thioredoxin superfamily protein)
- AT1G14210 (Ribonuclease T2 family protein)
- NRAMP1 (natural resistance-associated macrophage protein 1)
- AT3G58660 (Ribosomal protein L1p/L10e family)
- FLA2 (FASCICLIN-like arabinogalactan 2)
- AT4G39675 (uncharacterized protein)
- DGR2 (transmembrane protein, putative (Protein of unknown function, DUF642))
- AT3G50560 (NAD(P)-binding Rossmann-fold superfamily protein)
- PYL5 (Polyketide cyclase/dehydrase and lipid transport superfamily protein)
- NLM1 (NOD26-like major intrinsic protein 1)
- MIOX2 (myo-inositol oxygenase 2)
- AT5G01210 (HXXXD-type acyl-transferase family protein)
- PMEPCRA (methylesterase PCR A)
- AT3G01860 (uncharacterized protein)
- ASPGB1 (N-terminal nucleophile aminohydrolases (Ntn hydrolases) superfamily protein)
- AT1G05575 (uncharacterized protein)
- AT4G38550 (phospholipase-like protein (PEARLI 4) family protein)
- ATSPS4F (Sucrose-phosphate synthase family protein)
- PMT6 (Major facilitator superfamily protein)
- ABCA1 (ATP-binding cassette A1)
- AT1G66180 (Eukaryotic aspartyl protease family protein)
- tny (Integrase-type DNA-binding superfamily protein)
- DIN10 (Raffinose synthase family protein)
- CYP735A2 (cytochrome P450, family 735, subfamily A, polypeptide 2)
- TBL36 (TRICHOME BIREFRINGENCE-LIKE 36)
- PYL4 (PYR1-like 4)
- AT1G26250 (Proline-rich extensin-like family protein)

Set: XIN_ABA-WT_DIFF
Suppressed by ABA in wild-type (Ws) (Table S 2 PubmedID:16258012)
Collection: Literature
